ubiquitin carboxyl-terminal hydrolase 18/41
KEGG ortholog K11846
Symbol: USP18_41
EC: 3.4.19.12

Diseases
  Pseudo-TORCH syndrome (H00840)

Functional classification
  KEGG Orthology (KO) > Brite Hierarchies > Protein families: metabolism > Peptidases and inhibitors
  KEGG Orthology (KO) > Brite Hierarchies > Protein families: genetic information processing > Ubiquitin system
  Enzymes > 3. Hydrolases > 3.4  Acting on peptide bonds (peptidases) > 3.4.19  Omega peptidases > 3.4.19.12  ubiquitinyl hydrolase 1
  Peptidases and inhibitors > Cysteine peptidases > Family C19: ubiquitin-specific protease family
  Ubiquitin system > Deubiquitinating enzyme (DUB) > Ubiquitin-specific proteases (UBPs) > UBP/USP

Genes in model organisms
  Homo sapiens (human): USP18
  Mus musculus (house mouse): Usp18
  Rattus norvegicus (rat): Usp18
  Danio rerio (zebrafish): usp18

Cross-references
  GO: 0004843

References
  Santin I et al. USP18 is a key regulator of the interferon-driven gene network modulating pancreatic beta cell inflammation and apoptosis. Cell Death Dis 3:e419 (2012) doi:10.1038/cddis.2012.158
